A drug group

## Class
- Cardiovascular agent
- DG01925  Renin-angiotensin system inhibitor
- DG01501  Angiotensin-converting enzyme inhibitor
- DG03231  Antihypertensive
- DG01501  Angiotensin-converting enzyme inhibitor

Name of this drug group: Enalapril
KEGG drug group DG00335

## Members
- D07892  Enalapril (INN)
- D00621  Enalapril maleate (JP19/USP)  <JP/US>

## Comment
- ATC code: C09AA02
